MNXR195510: NADH dehydrogenase (menaquinone-8 & 3 protons) (periplasm)

Reaction: 3 PMF [side 1] + NADH [side 1] + MK-8 [side 1] + H(+) [side 1] = 3 PMF [side 2] + Menaquinol 8 [side 1] + NAD(+) [side 1]
Mass and charge balanced. Transport between compartments.
Compounds:
- PMF (MNXM01; mnx:PMF), H, charge 1, SMILES [H+]
- NADH (MNXM10; chebi:57945), C21H27N7O14P2, charge -2, SMILES NC(=O)C1=CN([C@@H]2O[C@H](COP(=O)([O-])OP(=O)([O-])OC[C@H]3O[C@@H](N4C=NC5=C4N=CN=C5N)[C@H](O)[C@@H]3O)[C@@H](O)[C@H]2O)C=CC1
- MK-8 (MNXM1370053; chebi:205208), C51H72O2, charge 0, SMILES CC(C)=CCCC(C)=CCCC(C)=CCCC(C)=CCCC(C)=CCCC(C)=CCCC(C)=CCCC(C)=CCC1=C(C)C(=O)C2=C(C=CC=C2)C1=O
- H(+) (MNXM1; mnx:PROTON), H, charge 1, SMILES [H+]
- Menaquinol 8 (MNXM1368769; biggM:mql8), C51H74O2, charge 0, SMILES CC(C)=CCCC(C)=CCCC(C)=CCCC(C)=CCCC(C)=CCCC(C)=CCCC(C)=CCCC(C)=CCC1=C(O)C2=C(C=CC=C2)C(O)=C1C
- NAD(+) (MNXM8; chebi:57540), C21H26N7O14P2, charge -1, SMILES NC(=O)C1=CC=C[N+]([C@@H]2O[C@H](COP(=O)([O-])OP(=O)([O-])OC[C@H]3O[C@@H](N4C=NC5=C4N=CN=C5N)[C@H](O)[C@@H]3O)[C@@H](O)[C@H]2O)=C1
EC numbers: 1.6.5.3 (Transferred entry: 7.1.1.2)

The same reaction in each source database:
- BiGG NADH17pp (NADH dehydrogenase (menaquinone-8 & 3 protons) (periplasm)): Menaquinol 8 [cytosol] + Nicotinamide adenine dinucleotide [cytosol] + 3 H+ [periplasm] = 4 H+ [cytosol] + Menaquinone 8 [cytosol] + Nicotinamide adenine dinucleotide - reduced [cytosol]
